L-histidine biosynthesis in Methanococcus vannielii (strain ATCC 35089 / DSM 1224 / JCM 13029 / OCM 148 / SB)

Class: Amino-acid biosynthesis

Sub-pathway: L-histidine from 5-phospho-alpha-D-ribose 1-diphosphate
Step 2 of 9: Phosphoribosyl-ATP pyrophosphatase, gene hisE (Mevan_1066), UniProt A6UR44, EC 3.6.1.31
  1-(5-phospho-beta-D-ribosyl)-ATP + H2O = 1-(5-phospho-beta-D-ribosyl)-5'-AMP + diphosphate + H(+) [RHEA:22828]
  Location: Cytoplasm
  Evidence for the pathway: by sequence model
Step 3 of 9: Phosphoribosyl-AMP cyclohydrolase, gene hisI (Mevan_1291), UniProt A6URR6, EC 3.5.4.19
  1-(5-phospho-beta-D-ribosyl)-5'-AMP + H2O = 1-(5-phospho-beta-D-ribosyl)-5-[(5-phospho-beta-D-ribosylamino)methylideneamino]imidazole-4-carboxamide [RHEA:20049]
  Cofactors: Mg(2+), Zn(2+)
  Location: Cytoplasm
  Function: Catalyzes the hydrolysis of the adenine ring of phosphoribosyl-AMP.
  Evidence for the pathway: by sequence model
Step 4 of 9: 1-(5-phosphoribosyl)-5-[(5-phosphoribosylamino)methylideneamino] imidazole-4-carboxamide isomerase, gene hisA (Mevan_1405), UniProt A6US29, EC 5.3.1.16
  1-(5-phospho-beta-D-ribosyl)-5-[(5-phospho-beta-D-ribosylamino)methylideneamino]imidazole-4-carboxamide = 5-[(5-phospho-1-deoxy-D-ribulos-1-ylimino)methylamino]-1-(5-phospho-beta-D-ribosyl)imidazole-4-carboxamide [RHEA:15469]
  Location: Cytoplasm
  Evidence for the pathway: by sequence model
Step 5 of 9: Imidazole glycerol phosphate synthase subunit HisF, gene hisF (Mevan_1024), UniProt A6UR05, EC 4.3.2.10
  5-[(5-phospho-1-deoxy-D-ribulos-1-ylimino)methylamino]-1-(5-phospho-beta-D-ribosyl)imidazole-4-carboxamide + L-glutamine = D-erythro-1-(imidazol-4-yl)glycerol 3-phosphate + 5-amino-1-(5-phospho-beta-D-ribosyl)imidazole-4-carboxamide + L-glutamate + H(+) [RHEA:24793]
  Location: Cytoplasm
  Evidence for the pathway: by sequence model
Step 6 of 9: Imidazoleglycerol-phosphate dehydratase, gene hisB (Mevan_0002), UniProt A6UN45, EC 4.2.1.19
  D-erythro-1-(imidazol-4-yl)glycerol 3-phosphate = 3-(imidazol-4-yl)-2-oxopropyl phosphate + H2O [RHEA:11040]
  Location: Cytoplasm
  Evidence for the pathway: by sequence model
Step 7 of 9: Histidinol-phosphate aminotransferase, gene hisC (Mevan_0531), UniProt A6UPL6, EC 2.6.1.9
  L-histidinol phosphate + 2-oxoglutarate = 3-(imidazol-4-yl)-2-oxopropyl phosphate + L-glutamate [RHEA:23744]
  Cofactors: pyridoxal 5'-phosphate
  Evidence for the pathway: by sequence model
